Reaction: (1E,3Z)-1-(3,4-Dihydroxyphenyl)-3-hydroxydeca-1,3-dien-5-one (MNXM1370720) = 1-(3,4-dihydroxyphenyl)-5-hydroxy-3-decanone (MNXM6032)
Not balanced or not checked.
Compounds:
- (1E,3Z)-1-(3,4-Dihydroxyphenyl)-3-hydroxydeca-1,3-dien-5-one (MNXM1370720; chebi:181365), C16H20O4, charge 0, SMILES CCCCCC(=O)/C=C(O)/C=C/C1=CC(O)=C(O)C=C1
- 1-(3,4-dihydroxyphenyl)-5-hydroxy-3-decanone (MNXM6032; metacycM:CPD-13495), C16H24O4, charge 0, SMILES CCCCC[C@H](O)CC(=O)CCC1=CC(O)=C(O)C=C1

The same reaction in each source database:
- ModelSEED: 4 H+ + 1-(3,4-Dihydroxyphenyl)-1-decene-3,5-dione = 1-(3,4-Dihydroxyphenyl)-5-hydroxy-3-decanone

Names: R08799

Source identifiers: ModelSEED rxn15795
MetaNetX MNXR196189
